(E)-oct-2-enal (cpd23833) in ModelSEED biochemistry

formula C8H14O, charge 0, mass 126.0; SMILES CCCCC/C=C/C=O; InChIKey LVBXEMGDVWVTGY-VOTSOKGWSA-N

Synonyms: (2E)-oct-2-enal; (2E)-octenal; (E)-2-octenal; 2-octenal; 2-octenel; 2-trans-octenal; trans-2-octenal; octene-1-oxide

MetaCyc CPD-13323; ChEBI 61748

Formed in:
- NADP + (E)-oct-2-en-1-ol <=> NADPH + H+ + (E)-oct-2-enal (rxn54456)
Consumed in:
- Pyruvate + H+ + (E)-oct-2-enal => CO2 + (S)-3-acetyloctanal (rxn42928)
- NADPH + H+ + (E)-oct-2-enal => NADP + 1-Octanal (rxn53012)
- H2O + NADP + (E)-oct-2-enal => NADPH + 2 H+ + (2E)-octenoate (rxn54758)
- H2O + NAD + (E)-oct-2-enal => NADH + 2 H+ + (2E)-octenoate (rxn54759)